Relations of Homo sapiens HMGCS2 in Comparative Toxicogenomics Database, through Pathway Commons
This database curates links between chemicals and genes. Its gene-to-gene pairs are inferred by rule, often only because both genes are linked to the same chemical, so the cited papers may not show a direct effect.

HMGCS2 catalyses a step that follows the step catalysed by ATG5 [PMID 25943029, 27816970]; BECN1 [PMID 25943029, 27816970]; PPARA [PMID 20404010, 27816970]; SLC13A5 [PMID 27816970, 32634519].
HMGCS2 has its expression controlled by BMP4 [PMID 34480604]; EGF [PMID 34480604]; FGF1 [PMID 34480604]; FGF2 [PMID 34480604]; HGF [PMID 34480604]; INHBA [PMID 34480604]; NOG [PMID 27188386]; PIK3CA [PMID 20453058]; PPARA [PMID 16197558, 19710929]; PPARD [PMID 16197558]; PPARG [PMID 16197558]; WNT3A [PMID 34480604].
HMGCS2 is affected by (+)-catechin [PMID 24763279]; 14-Deoxy-11,12-didehydroandrographolide [PMID 22101062]; 17beta-estradiol [PMID 20106945]; 2,3,7,8-tetrachlorodibenzodioxine [PMID 16054898, 19770486, 19933214, 20106945, 21215274, 21724226 and 6 more]; 3,3',5-triiodo-L-thyronine [PMID 23397585]; CHIR 99021 [PMID 34480604]; Clofop [PMID 16197558]; GW 4064 [PMID 31437187]; GW 501516 [PMID 16197558]; GW 7647 [PMID 23315828, 31437187, 31628012, 31676336]; L-ascorbic acid [PMID 34480604]; L-ascorbic acid 2-phosphate [PMID 34480604]; N(alpha)-methyl-L-tryptophan [PMID 31054353]; N,N-diethyl-m-toluamide [PMID 27091632]; N-Nitrosopyrrolidine [PMID 32234424]; O-methyleugenol [PMID 32234424]; Tetrachlorobisphenol A [PMID 31326446]; XAV939 [PMID 34480604]; aflatoxin B1 [PMID 19770486, 20106945, 27153756]; benzo[a]pyrene [PMID 16269432, 19770486, 23735875, 27195522, 27901495, 32234424]; bis(2-ethylhexyl) phthalate [PMID 31163220]; cetrorelix [PMID 18160741]; chenodeoxycholic acid [PMID 27174168]; ciglitazone [PMID 16197558]; cyclosporin A [PMID 19770486, 20106945, 23830897].
HMGCS2 is affected by cytarabine [PMID 21198554]; desogestrel [PMID 18160741]; dorsomorphin [PMID 27188386]; endosulfan [PMID 26159488, 29391264]; entinostat [PMID 27188386]; fenofibrate [PMID 25572481, 27665778, 32741897]; fipronil [PMID 27091632]; menadione [PMID 20044591]; nickel atom [PMID 24768652, 25583101]; paracetamol [PMID 15120968, 24126418, 29067470]; perfluorodecanoic acid [PMID 23567314]; perfluorododecanoic acid [PMID 23567314]; perfluoroheptanoic acid [PMID 23567314]; perfluorohexanesulfonic acid [PMID 23567314]; perfluorononanoic acid [PMID 23567314, 32588087]; perfluorooctane-1-sulfonic acid [PMID 18692542, 19429403, 20936131, 21723365, 22237054, 27153767 and 1 more]; perfluorooctanoic acid [PMID 17681415, 19162173, 19429403, 21723365, 23567314, 27153767 and 5 more]; phenobarbital [PMID 35881160]; pirinixic acid [PMID 12381268, 15777286, 16357043, 17164430, 17426115, 18301758 and 6 more]; sodium arsenite [PMID 29301061, 37668303]; tebuconazole [PMID 30458266]; testosterone enanthate [PMID 18160741]; urethane [PMID 28818685]; valproic acid [PMID 17963808, 23179753, 24489787, 25979313, 26272509, 27188386 and 2 more]; zinc sulfate [PMID 16330358].